Curated chemical-gene interactions, Comparative Toxicogenomics Database
Organism: Homo sapiens

The compound results in increased degradation of protein:
- AR (PMID 17723170)

The compound results in decreased expression of mRNA:
- KLK3 (PMID 17723170)

The compound results in decreased secretion of protein:
- KLK3 (PMID 17723170)

The compound results in increased cleavage of protein:
- PARP1 (PMID 17723170)

Interactions in context:
- benzyloxycarbonylleucyl-leucyl-leucine aldehyde inhibits the reaction [the compound results in increased degradation of AR protein] (PMID 17723170)
- the compound results in decreased localization of and results in decreased expression of AR protein (PMID 17723170)
- the compound results in decreased expression of and results in decreased secretion of KLK3 protein (PMID 17723170)

Effects on cell and tissue processes:
- the compound results in increased apoptotic process, in Prostate, Cell Line, Tumor (PMID 17723170)
- the compound results in increased cell cycle, in Prostate, Cell Line, Tumor (PMID 17723170)
- the compound inhibits the reaction [mibolerone results in decreased cell differentiation], in Prostate, Cell Line, Tumor (PMID 17723170)
- the compound inhibits the reaction [mibolerone results in increased cell population proliferation], in Prostate, Cell Line, Tumor (PMID 17723170)

Compound: decursin (MeSH C101278)
